Variant: NSF mutation
KEGG variant 4905v1, Homo sapiens
Type: Loss of function
Gene: NSF  vesicle-fusing ATPase

Variations:
- mutations; OmimVar: 601633

Networks:
- Neuroactive ligand signaling (nt06544)

Diseases:
- Early infantile epileptic encephalopathy (H00606)

References:
- Suzuki H et al. De novo NSF mutations cause early infantile epileptic encephalopathy. Ann Clin Transl Neurol 6:2334-2339 (2019) PMID:31675180
